L-homoserine biosynthesis

Organism: Escherichia coli K-12 MG1655
Source: EcoCyc 27.1

Identifier: HOMOSERSYN-PWY
Pathway class: Other Amino Acid Biosynthesis
Part of: superpathway of L-homoserine and L-methionine biosynthesis; superpathway of L-threonine biosynthesis
Linked pathways: L-aspartate -> L-aspartate biosynthesis; L-homoserine -> L-threonine biosynthesis -> L-methionine biosynthesis I
Evidence: experimental
References: PMID 11368768

Summary:
The homoserine biosynthesis pathway is a three-step pathway that converts L-aspartate into homoserine. Two of the three enzymes that catalyze the first step in this pathway are bifunctional, also serving to catalyze the final step in the pathway.

The final product of this pathway, homoserine, feeds into biosynthetic pathways for both threonine and methionine. Fittingly, this pathway is regulated by the outputs of both of those pathways. metL is repressed by abundant methionine. thrA is regulated by threonine- and isoleucine-dependent attenuation, and both the aspartate kinase and homoserine dehydrogenase activities of ThrA are inhibited by threonine. The middle enzymatic activity, aspartate semialdehyde dehydrogenase, is subject to some form of repression by both methionine and threonine.

Review: Patte, J.-C., Biosynthesis of Threonine and Lysine, Chapter 32

Reactions in order:
1. L-aspartate + ATP => L-aspartyl-4-phosphate + ADP (EC 2.7.2.4; ASPARTATEKIN-RXN)
   enzyme: aspartate kinase, encoded by thrA (b0002); activated by L-homoserine; inhibited by L-threonine (competitive), L-lysine; Km L-aspartyl-4-phosphate 17 µM, ADP 250 µM, ATP 980 µM, L-aspartate 970 µM; evidence: experimental, PMID 11368768
   enzyme: aspartate kinase, encoded by lysC (b4024); inhibited by L-lysine (allosteric), S-(2-aminoethyl)-L-cysteine, L-leucine; Km L-aspartate 510 µM, L-aspartate 600 µM, L-aspartyl-4-phosphate 17 µM, ADP 250 µM, ATP 220 µM, L-aspartate 320 µM; kcat L-aspartate 98 /s; evidence: experimental, PMID 11368768, 14623187, 6249791. Note: The Ki for L-lysine is 0.391 mM [PMID 11368768]. A variety of other inhibitors and alternative substrates have been reported [PMID 8914836].
   enzyme: aspartate kinase, encoded by metL (b3940); evidence: experimental, PMID 4889171
2. H+ + NADPH + L-aspartyl-4-phosphate <=> NADP+ + phosphate + L-aspartate-semialdehyde (EC 1.2.1.11; ASPARTATE-SEMIALDEHYDE-DEHYDROGENASE-RXN)
   enzyme: aspartate-semialdehyde dehydrogenase, encoded by asd (b3433); inhibited by K+, Na+, borate, L-cystine, tris, L-2-amino-4-oxo-5-chloropentanoate (competitive), N-ethylmaleimide (noncompetitive), glutathione, iodoacetate (noncompetitive), ammonium, p-hydroxymercuribenzoate (noncompetitive), 5,5'-dithio-bis-2-nitrobenzoate; Km phosphate 2900 µM, NADPH 29 µM, L-aspartyl-4-phosphate 22 µM, L-aspartate-semialdehyde 110 µM, phosphate 10000 µM, NADP+ 144 µM; evidence: experimental, PMID 14726201. Note: L-2-amino-4-oxo-5-chloropentanoic acid is an irreversible competitive inhibitor that binds the active-site cysteine [PMID 6102911]. Glutathione is an inhibitor in its oxidized state [PMID 14726201].
3. NAD(P)H + L-aspartate-semialdehyde + H+ => NAD(P)+ + L-homoserine (EC 1.1.1.3; HOMOSERDEHYDROG-RXN)
   enzyme: homoserine dehydrogenase, encoded by metL (b3940); evidence: experimental, PMID 4889171
   enzyme: homoserine dehydrogenase, encoded by thrA (b0002); activated by ATP, K+, L-threonine (allosteric); inhibited by L-2-amino-4-oxo-5-chloropentanoate, L-threonine; Km L-aspartate-semialdehyde 240 µM, NAD(P)H 37 µM, NAD(P)+ 67 µM, L-homoserine 3390 µM; evidence: experimental, PMID 11368768. Note: The Ki for threonine is 97 µM [PMID 11368768].

Genes (4): thrA, lysC, metL, asd
